gypenoside
Homo sapiens, Comparative Toxicogenomics Database, MeSH C474918

Gypenoside results in decreased expression of mRNA:
- ABCA2, ANXA5, AVPR1A, CLU, DHCR24, FADS2, GLDC, HMGCR, HMGCS1, JAG1, LBR, PDK3, PLAUR, SEMA3B, SOAT1, SREBF1 (PMID 37604220)

Gypenoside results in decreased expression of protein:
- HMGCS1 (PMID 37604220)

Effects on cell and tissue processes:
- gypenoside results in increased apoptotic process, in Hepatocytes, Cell Line, Transformed (PMID 37604220)
- gypenoside results in increased apoptotic process, in Liver, Cell Line, Tumor (PMID 37604220)
- gypenoside affects carnitine metabolic process, in Liver, Cell Line, Tumor (PMID 37604220)
- [gypenoside affects carnitine metabolic process] which results in increased abundance of hexanoylcarnitine, in Liver, Cell Line, Tumor (PMID 37604220)
- [gypenoside affects carnitine metabolic process] which results in increased abundance of lauroylcarnitine, in Liver, Cell Line, Tumor (PMID 37604220)
- [gypenoside affects carnitine metabolic process] which results in increased abundance of octanoylcarnitine, in Liver, Cell Line, Tumor (PMID 37604220)
- [gypenoside affects carnitine metabolic process] which results in increased abundance of propionylcarnitine, in Liver, Cell Line, Tumor (PMID 37604220)
- gypenoside results in decreased cell chemotaxis, in Hepatocytes, Cell Line, Transformed (PMID 37604220)
- gypenoside results in decreased cell chemotaxis, in Liver, Cell Line, Tumor (PMID 37604220)
- gypenoside results in decreased cell population proliferation, in Hepatocytes, Cell Line, Transformed (PMID 37604220)
- gypenoside results in decreased cell population proliferation, in Liver, Cell Line, Tumor (PMID 37604220)
- gypenoside results in decreased cellular metabolic process, in Hepatocytes, Cell Line, Transformed (PMID 37604220)
- gypenoside results in decreased cellular metabolic process, in Liver, Cell Line, Tumor (PMID 37604220)
- gypenoside affects cholesterol metabolic process, in Hepatocytes, Cell Line, Transformed (PMID 37604220)
- gypenoside affects cholesterol metabolic process, in Liver, Cell Line, Tumor (PMID 37604220)
- [gypenoside affects cholesterol metabolic process] which results in decreased abundance of Cholesterol, in Hepatocytes, Cell Line, Transformed (PMID 37604220)
- [gypenoside affects cholesterol metabolic process] which results in decreased abundance of Cholesterol, in Liver, Cell Line, Tumor (PMID 37604220)
- [gypenoside affects cholesterol metabolic process] which results in decreased abundance of Cholesterol, HDL, in Hepatocytes, Cell Line, Transformed (PMID 37604220)
- [gypenoside affects cholesterol metabolic process] which results in decreased abundance of Cholesterol, HDL, in Liver, Cell Line, Tumor (PMID 37604220)
- [gypenoside affects cholesterol metabolic process] which results in decreased abundance of Cholesterol, LDL, in Liver, Cell Line, Tumor (PMID 37604220)
- [gypenoside affects mitotic cell cycle process] which results in increased G0 to G1 transition, in Hepatocytes, Cell Line, Transformed (PMID 37604220)
- [gypenoside affects mitotic cell cycle process] which results in increased G0 to G1 transition, in Liver, Cell Line, Tumor (PMID 37604220)
- gypenoside results in decreased lipid droplet formation, in Hepatocytes, Cell Line, Transformed (PMID 37604220)
- gypenoside results in decreased lipid droplet formation, in Liver, Cell Line, Tumor (PMID 37604220)
- gypenoside affects mitotic cell cycle process, in Hepatocytes, Cell Line, Transformed (PMID 37604220)
- gypenoside affects mitotic cell cycle process, in Liver, Cell Line, Tumor (PMID 37604220)
- gypenoside affects steroid metabolic process, in Liver, Cell Line, Tumor (PMID 37604220)
- [gypenoside affects steroid metabolic process] which results in decreased abundance of cholesteryl phosphate, in Liver, Cell Line, Tumor (PMID 37604220)
- gypenoside affects triglyceride metabolic process, in Hepatocytes, Cell Line, Transformed (PMID 37604220)
- [gypenoside affects triglyceride metabolic process] which results in decreased abundance of Triglycerides, in Hepatocytes, Cell Line, Transformed (PMID 37604220)
- gypenoside results in decreased triglyceride metabolic process, in Liver, Cell Line, Tumor (PMID 37604220)
- [gypenoside results in decreased triglyceride metabolic process] which results in decreased abundance of Triglycerides, in Liver, Cell Line, Tumor (PMID 37604220)
- gypenoside results in decreased wound healing, spreading of cells, in Hepatocytes, Cell Line, Transformed (PMID 37604220)
- gypenoside results in decreased wound healing, spreading of cells, in Liver, Cell Line, Tumor (PMID 37604220)
